MNXR159745: NADH hydratase

Reaction: Adenosine 5'-(3-{5-[(2S)-5-carbamoyl-2-hydroxy-3,4-dihydropyridin-1-yl]-5-deoxy-?-D-ribofuranosyl} dihydrogen diphosphate) = NADH + H2O
Not balanced or not checked.

The same reaction in each source database:
- BiGG NADHHS (NADH hydratase): Adenosine 5'-(3-{5-[(2S)-5-carbamoyl-2-hydroxy-3,4-dihydropyridin-1-yl]-5-deoxy-?-D-ribofuranosyl} dihydrogen diphosphate) = H2O H2O + Nicotinamide adenine dinucleotide - reduced
